# plastin-2
KEGG ortholog K17276
Symbol: LCP1, PLS2

Functional classification:
* KEGG Orthology (KO) > Brite Hierarchies > Protein families: signaling and cellular processes > Cytoskeleton proteins
* KEGG Orthology (KO) > Brite Hierarchies > Protein families: signaling and cellular processes > Exosome
* Cytoskeleton proteins > Eukaryotic cytoskeleton proteins > Actin filaments / Microfilaments > Actin-binding proteins > Others
* Exosome > Exosomal proteins > Exosomal proteins of microglial cells

Genes in model organisms:
* Homo sapiens (human): LCP1
* Mus musculus (house mouse): Lcp1
* Rattus norvegicus (rat): Lcp1
* Danio rerio (zebrafish): lcp1

References:
* Janji B et al. Phosphorylation on Ser5 increases the F-actin-binding activity of L-plastin and promotes its targeting to sites of actin assembly in cells. J Cell Sci 119:1947-60 (2006) doi:10.1242/jcs.02874
